Organism: Homo sapiens

Regulation collected from pathway and interaction resources:
BCL2L1 (Bcl-2-like protein 1) inhibits [this gene product] [CA1, Cui2007, DIP, HINT, HPRD, IntAct, Lit-BM-17, SPIKE, Wang; PMID 9873064, 24814347, 27159560, 11583631, 15574335, 15694340, 15721256, 25907960, 33961781, 16697956, 19074440, 25241761, 14963330, 17289999, 16189514]
BCL2 (Apoptosis regulator Bcl-2) inhibits [this gene product] [BioGRID, CA1, Cui2007, HINT, HPRD, IntAct, Lit-BM-17, SPIKE, Wang; PMID 15520201, 8918887, 11583631, 12624108, 15574335, 15694340, 17289999, 18835031, 19074266, 9463381, 16697956, 9727491, 17145710]
GZMB (Granzyme B) activates [this gene product] [ACSN, Cui2007, HINT, HPRD, HPRD-phos, InnateDB, KEGG, SPIKE, Wang; PMID 11583622, 10805722, 11696597, 12808108, 15014070, 15569669, 16415351, 17179148, 17283187, 19103589, 11085743, 9727491, 11085742]
CAPN1 (Calpain-1 catalytic subunit) activates [this gene product] [ACSN, Cui2007, HPRD, KEGG, SPIKE, Wang; PMID 11404357, 11940658, 16129881, 17264306, 17593948, 18469004, 20709625, 21266584, 21670566, 21738214, 12000759, 16189514]
CAPN2 (Calpain-2 catalytic subunit) activates [this gene product] [ACSN, SPIKE; PMID 11404357, 11940658, 16129881, 17264306, 17593948, 18469004, 20709625, 21266584, 21670566, 21738214, 12000759]
CASP8 (Caspase-8) activates [this gene product] [ACSN, CA1, Cui2007, HINT, HPRD, InnateDB, KEGG, KEGG-MEDICUS, SIGNOR, SPIKE, Wang; PMID 10364179, 10805722, 11085742, 11085743, 11832478, 9727492, 9873064, 18458084, 12097160, 12196516, 9727491]
CASP2 (Caspase-2) activates [this gene product] [ACSN, Cui2007, HINT, HPRD, HPRD-phos, Macrophage, SPIKE, Wang; PMID 10364179, 10805722, 11085742, 11085743, 11832478, 9727492, 11399776, 16495337, 16189514]
CASP3 (Caspase-3) activates [this gene product] [ACSN, Cui2007, HINT, HPRD, Wang; PMID 10364179, 10805722, 11085742, 11085743, 11832478, 9727492, 11399776, 18723680]
ATM (Serine-protein kinase ATM) activates (majority of sources) or inhibits [this gene product] [NCI-PID, REACH, SIGNOR, SPIKE, iPTMnet; PMID 16122425, 16122426, 21113148, 25077544, 23069655, 18662573, 17525332]
BCL2L2 (Bcl-2-like protein 2) inhibits [this gene product] [Cui2007, HINT, HPRD, IntAct, Lit-BM-17, SPIKE, Wang; PMID 15694340, 16475813, 17289999, 33961781, 16697956, 17145710]
CTSB (Cathepsin B) activates [this gene product] [ACSN, SPIKE; PMID 11404357, 11940658, 17264306, 18469004, 14581476]
CSNK1A1 (Casein kinase I isoform alpha) activates [this gene product] [ACSN, HPRD, HPRD-phos, Kinexus, PhosphoPoint, PhosphoSite, SIGNOR, Sparser, iPTMnet, phosphoELM; PMID 11583622, 12598529, 20356928, 19737514]
MAPK8 (Mitogen-activated protein kinase 8) activates [this gene product] [Cui2007, KEGG, PhosphoSite, REACH, RLIMS-P, SIGNOR, SPIKE, Wang, iPTMnet; PMID 25077544, 25326334, 27374471, 18594987]
TP53 (Cellular tumor antigen p53) activates [this gene product] [ACSN, Cui2007, SPIKE, Wang; PMID 12402042, 15024076, 15240700, 18431400]
CSNK1E (Casein kinase I isoform epsilon) activates [this gene product] [ACSN, HPRD, HPRD-phos, PhosphoPoint, PhosphoSite, SIGNOR, iPTMnet, phosphoELM; PMID 11583622, 12598529, 20356928]
CSNK2A1 (Casein kinase II subunit alpha) activates (majority of sources) or inhibits [this gene product] [ACSN, Cui2007, HPRD, HPRD-phos, PhosphoPoint, PhosphoSite, SIGNOR, Wang, iPTMnet, phosphoELM; PMID 11583622, 12598529, 20356928]
E2F1 (Transcription factor E2F1) activates [this gene product] [ACSN, Cui2007, Wang; PMID 12402042, 15024076, 15240700]
HIF1A (Hypoxia-inducible factor 1-alpha) inhibits [this gene product] [ACSN, Cui2007, Wang; PMID 12402042, 15024076, 15240700]
CASP1 (Caspase-1) activates [this gene product] [HPRD, HPRD-phos, KEGG; PMID 11085743, 9727491]
CASP10 (Caspase-10) activates [this gene product] [HPRD, KEGG, KEGG-MEDICUS, SPIKE; PMID 15772077, 16186808]
FADD (FAS-associated death domain protein) activates [this gene product] [Lit-BM-17, Wang; PMID 15659383, 25241761]
FAS (Tumor necrosis factor receptor superfamily member 6) activates [this gene product] [Lit-BM-17, Wang; PMID 15659383, 25241761]
FASLG (Tumor necrosis factor ligand superfamily member 6) activates [this gene product] [Lit-BM-17, Wang; PMID 15659383, 25241761]
MTCH2 (Mitochondrial carrier homolog 2) activates [this gene product] [SIGNOR; PMID 20436477, 21295084]
ATR (Serine/threonine-protein kinase ATR) acts on [this gene product] [REACH, iPTMnet; PMID 25077544]
CASP2+CRADD+PIDD1 complex activates [this gene product] [SIGNOR; PMID 20158568]
CASP8 complex activates [this gene product] [SIGNOR; PMID 9727492]
CHKA (Choline kinase alpha) acts on [this gene product] [Cui2007, REACH, Wang; PMID 11583622]
CSNK1A1L (Casein kinase I isoform alpha-like) acts on [this gene product] [PhosphoPoint, PhosphoSite; PMID 11583622]
CSNK1D (Casein kinase I isoform delta) acts on [this gene product] [PhosphoPoint, PhosphoSite; PMID 11583622]
CSNK1G1 (Casein kinase I isoform gamma-1) acts on [this gene product] [PhosphoPoint, PhosphoSite; PMID 11583622]
CSNK1G2 (Casein kinase I isoform gamma-2) acts on [this gene product] [HPRD, PhosphoPoint, PhosphoSite, phosphoELM; PMID 11583622]
CSNK1G3 (Casein kinase I isoform gamma-3) acts on [this gene product] [PhosphoPoint, PhosphoSite; PMID 11583622]
CSNK2A1+CSNK2B complex inhibits [this gene product] [SPIKE; PMID 11583622]
CSNK2A2 (Casein kinase II subunit alpha') activates [this gene product] [HPRD, HPRD-phos, PhosphoPoint, PhosphoSite, SIGNOR, iPTMnet, phosphoELM; PMID 11583622]
CSNK2B (Casein kinase II subunit beta) activates [this gene product] [HPRD, HPRD-phos, PhosphoSite, SIGNOR, iPTMnet, phosphoELM; PMID 11583622]
CTSH (Pro-cathepsin H) activates [this gene product] [SPIKE; PMID 14581476]
CTSK (Cathepsin K) activates [this gene product] [SPIKE; PMID 14581476]
CTSL (Procathepsin L) activates [this gene product] [SPIKE; PMID 14581476]
CTSS (Cathepsin S) activates [this gene product] [SPIKE; PMID 14581476]
ITCH (E3 ubiquitin-protein ligase Itchy homolog) inhibits [this gene product] [SIGNOR; PMID 20392206]
MAPK9 (Mitogen-activated protein kinase 9) activates [this gene product] [PhosphoSite, RLIMS-P, SIGNOR, iPTMnet; PMID 25077544]
NMT1 (Glycylpeptide N-tetradecanoyltransferase 1) activates [this gene product] [ACSN, Cui2007, Wang; PMID 11099414]
TNF+TNFRSF1A complex activates [this gene product] [SPIKE; PMID 18471544]
ZBTB16 (Zinc finger and BTB domain-containing protein 16) acts on [this gene product] [SPIKE; PMID 14769944]
Signalling regulators without a cited paper, each activates [this gene product]: BIRC3, CRADD, CTSD, DAXX, MADD, MAP3K5, RIPK1, TNF, TNFRSF1A, TRADD, TRAF2 [Wang]; CES2, CTSC, FAM111B [KEGG]
Signalling regulators without a cited paper, each acts on [this gene product]: MAPK10 [PhosphoSite, iPTMnet]; TTBK1, TTBK2, VRK1, VRK2, VRK3 [HPRD, PhosphoSite, phosphoELM]
TP53 (Cellular tumor antigen p53) induces transcription of [this gene product] [DoRothEA-A, DoRothEA-reviews, ExTRI, KEGG, SIGNOR, DoRothEA confidence A; PMID 12402042, 16151013, 18574470, 18431400]
ZBTB16 (Zinc finger and BTB domain-containing protein 16) represses transcription of [this gene product] [GEREDB, TRRUST, DoRothEA confidence D; PMID 14769944, 20731660]
AR (Androgen receptor) regulates transcription of [this gene product] [HTRIdb; PMID 20610535]
ARNT+HIF1A complex represses transcription of [this gene product] [SIGNOR; PMID 27692180]
E2F1 (Transcription factor E2F1) induces transcription of [this gene product] [GEREDB, PAZAR, Pavlidis2021, DoRothEA confidence D; PMID 15240700]
FOXO1 (Forkhead box protein O1) induces transcription of [this gene product] [TFactS; PMID 15632117]
FOXP3 (Forkhead box protein P3) regulates transcription of [this gene product] [HTRIdb; PMID 20554955]
HIF1A (Hypoxia-inducible factor 1-alpha) represses transcription of [this gene product] [TRRUST, DoRothEA confidence D; PMID 15024076]
Transcription factors without a cited paper, each regulates transcription of [this gene product]: ETS1 [PAZAR, RegNetwork, TRED, DoRothEA confidence A]
hsa-miR-223-3p targets the mRNA of [this gene product] [ncRDeathDB; PMID 23208072]
hsa-miR-223-5p targets the mRNA of [this gene product] [ncRDeathDB; PMID 23208072]
hsa-miR-499-3p targets the mRNA of [this gene product] [ncRDeathDB; PMID 24646523]
hsa-miR-499;hsa-miR-499-5p targets the mRNA of [this gene product] [ncRDeathDB; PMID 24646523]
Cleavage at Asp59 by CASP2 [HPRD; PMID 11832478]
Phosphorylation at Thr59 by CSNK1A1 [HPRD, KEA, SIGNOR, Sparser; PMID 11583622, 19737514]; MAPK8 [PhosphoSite, REACH, RLIMS-P, SIGNOR; PMID 25077544, 27374471]; CSNK2A1 [HPRD, KEA, SIGNOR; PMID 11583622]; CSNK2B [HPRD, KEA, SIGNOR; PMID 11583622]; MAPK9 [PhosphoSite, RLIMS-P, SIGNOR; PMID 25077544]; CSNK2A2 [HPRD, KEA, SIGNOR; PMID 11583622]; CSNK1E [HPRD, KEA, SIGNOR; PMID 11583622]; CSNK1G2 [KEA; PMID 11583622]; CSNK1A1L [KEA; PMID 11583622]; CSNK1D [KEA; PMID 11583622]; CSNK1G1 [KEA; PMID 11583622]; CSNK1G3 [KEA; PMID 11583622]; MAPK10 [PhosphoSite]
Cleavage at Asp60 by CASP8 [SIGNOR; PMID 9727492]; CASP2 [HPRD; PMID 11832478]
Phosphorylation at Ser64 by CSNK1A1 [HPRD, KEA, SIGNOR, Sparser; PMID 11583622, 19737514]; CSNK2A1 [HPRD, KEA, SIGNOR; PMID 11583622]; CSNK2B [HPRD, KEA, SIGNOR; PMID 11583622]; CSNK2A2 [HPRD, KEA, SIGNOR; PMID 11583622]; CSNK1E [HPRD, KEA, SIGNOR; PMID 11583622]; CSNK1G2 [KEA; PMID 11583622]; CSNK1A1L [KEA; PMID 11583622]; CSNK1D [KEA; PMID 11583622]; CSNK1G1 [KEA; PMID 11583622]; CSNK1G3 [KEA; PMID 11583622]
Cleavage at Asp75 by CASP1 [HPRD; PMID 11085743, 9727491]; GZMB [HPRD; PMID 11085743]
Phosphorylation at Thr105 by CSNK2A1 [HPRD, KEA, PhosphoSite, phosphoELM; PMID 11583622]; CSNK2B [HPRD, KEA, PhosphoSite, phosphoELM; PMID 11583622]; CSNK1A1 [HPRD, KEA, PhosphoSite, phosphoELM; PMID 11583622]; CSNK2A2 [HPRD, KEA, PhosphoSite, phosphoELM; PMID 11583622]; CSNK1E [HPRD, KEA, PhosphoSite, phosphoELM; PMID 11583622]; CSNK1G2 [HPRD, KEA, PhosphoSite, phosphoELM; PMID 11583622]; CSNK1A1L [KEA; PMID 11583622]; CSNK1D [KEA; PMID 11583622]; CSNK1G1 [KEA; PMID 11583622]; CSNK1G3 [KEA; PMID 11583622]; TTBK2 [HPRD, PhosphoSite, phosphoELM]; TTBK1 [HPRD, PhosphoSite, phosphoELM]; VRK1 [HPRD, PhosphoSite, phosphoELM]; VRK2 [HPRD, PhosphoSite, phosphoELM]; VRK3 [HPRD, PhosphoSite, phosphoELM]
Phosphorylation at Ser110 by CSNK2A1 [HPRD, KEA, phosphoELM; PMID 11583622]; CSNK2B [HPRD, KEA, phosphoELM; PMID 11583622]; CSNK1A1 [HPRD, KEA, phosphoELM; PMID 11583622]; CSNK2A2 [HPRD, KEA, phosphoELM; PMID 11583622]; CSNK1E [HPRD, KEA, phosphoELM; PMID 11583622]; CSNK1G2 [HPRD, KEA, phosphoELM; PMID 11583622]; CSNK1A1L [KEA; PMID 11583622]; CSNK1D [KEA; PMID 11583622]; CSNK1G1 [KEA; PMID 11583622]; CSNK1G3 [KEA; PMID 11583622]; TTBK2 [HPRD, phosphoELM]; TTBK1 [HPRD, phosphoELM]; VRK1 [HPRD, phosphoELM]; VRK2 [HPRD, phosphoELM]; VRK3 [HPRD, phosphoELM]
Binding partners, no direction known: BCL2A1 [BioGRID, HINT, HPRD, Lit-BM-17, SPIKE; PMID 11929871, 15694340, 16697956, 16189514]; [this gene product] [HINT, HPRD, Lit-BM-17, NetPath; PMID 17289999, 35017502, 36298777, 11805084, 17520191]; MCL1 [DIP, HINT, HPRD, IntAct, Lit-BM-17, SPIKE; PMID 19074266, 27159560, 15637055, 20392693, 21613222, 28970875, 33961781, 16697956, 17145710]; YWHAB [HPRD, SPIKE; PMID 12871587]

Intercellular roles and location: intracellular
SIGNOR pathways: Alzheimer; COVID-19 Causal Network; Death Receptor Signaling; Mitochondrial Control of Apoptosis; SARS-COV APOPTOSIS; TNF-alpha Signaling
NetPath pathways: Tumor necrosis factor (TNF) alpha

Target: BID
Identifier: P55957
Protein name: BH3-interacting domain death agonist